glucan 1,6-alpha-glucosidase
KEGG ortholog K01215
Symbol: dexB
EC: 3.2.1.70

## Functional classification
- KEGG Orthology (KO) > Not Included in Pathway or Brite > Unclassified: metabolism > Enzymes with EC numbers
- Enzymes > 3. Hydrolases > 3.2  Glycosylases > 3.2.1  Glycosidases, i.e. enzymes that hydrolyse O- and S-glycosyl compounds > 3.2.1.70  glucan 1,6-alpha-glucosidase

## Cross-references
- COG: COG0366
- GO: 0043896

## References
- Russell RR and Ferretti JJ. Nucleotide sequence of the dextran glucosidase (dexB) gene of Streptococcus mutans. J Gen Microbiol 136:803-10 (1990) PMID:2380687
